PGLYRP1: innate immunity interactions
Curated in InnateDB. Organism: Homo sapiens.

- PGLYRP1 interacts with HSPA6 (physical association). cross-linking study, lymphocyte, chronic myeloid leukemia cell line, PMID 17551095
- PGLYRP1 physically associates with PGLYRP1 (physical association). anti tag coimmunoprecipitation, embryo, PMID 16354652
- TREM1 physically interacts with PGLYRP1 (physical interaction). surface plasmon resonance array, PMID 25595774